Organism: Bacteroides cellulosilyticus DSM 14838
Source: RegPrecise 3
Regulator type: Transcription factor
Size: 7 genes in 3 operons
Method: comparative genomics reconstruction; positions are relative to the first gene's start codon

Regulated operons:
- susC_Fru-1-susD_Fru-1-scrX-scrM. Site: GTTACAAAT-(12)-GAAACATAA at -156 (score 8). Genes: susC_Fru-1 (BACCELL_05510): TonB-dependent outer membrane transporter for fructan oligosaccharides; susD_Fru-1 (BACCELL_05511): Outer membrane polysaccharide binding protein for fructan oligosaccharides; scrX (BACCELL_05512): Predicted outer membrane glycosyl hydrolase; scrM (BACCELL_05513): Predicted sucrose-6-phosphate hydrolase.
- fruP-fruK. Site: GTATCATAA-(12)-GTAACAAGA at -152 (score 7.5). Genes: fruP (BACCELL_05504): Predicted fructose transporter; fruK (BACCELL_05503): Fructokinase (EC 2.7.1.4).
- scrB. Sites: GTTTCATAA-(12)-GTAACAAAA at -160 (score 7.6); GTATCATAT-(12)-GAAACATAA at -120 (score 8.2). Genes: scrB (BACCELL_05508): Levanase (2,6-beta-D-fructofuranosidase) (EC 3.2.1.65).

Regulon: HTCS_Fru regulon
Biological process: Fructosides utilization; Fructose utilization
Effector: Fructose
Regulator family: [Other]
Regulator locus tag: BACCELL_05497
Regulog: HTCS_Fru - Bacteroidaceae
